protein Hikeshi
KEGG ortholog K23327
Symbol: HIKESHI

Diseases:
  Hypomyelinating leukodystrophy (H00679)

Functional classification:
  KEGG Orthology (KO) > Brite Hierarchies > Protein families: genetic information processing > Chaperones and folding catalysts
  Chaperones and folding catalysts > Other chaperones and cochaperones > Others

Genes in model organisms:
  Homo sapiens (human): HIKESHI
  Mus musculus (house mouse): Hikeshi
  Drosophila melanogaster (fruit fly): CG13926
  Caenorhabditis elegans (nematode): F42A6.6
  Saccharomyces cerevisiae (budding yeast): OPI10
  Arabidopsis thaliana (thale cress): AT1G66080
  Rattus norvegicus (rat): Hikeshi
  Danio rerio (zebrafish): hikeshi
  Schizosaccharomyces pombe (fission yeast): opi10
  Oryza sativa japonica (Japanese rice): 4332189

Cross-references:
  GO: 0030544

References:
  Kose S et al. Hikeshi, a nuclear import carrier for Hsp70s, protects cells from heat shock-induced nuclear damage. Cell 149:578-89 (2012) doi:10.1016/j.cell.2012.02.058
